crotonyl-CoA/ethylmalonyl-CoA/hydroxybutyryl-CoA cycle (engineered) (MetaCyc pathway; reactions matched in BKMS-react)

- methylmalonyl-CoA mutase (EC 5.4.99.2) [Homo sapiens MMUT; Mus musculus Mmut; Escherichia coli K-12 scpA]; ethylmalonyl-CoA mutase (EC 5.4.99.63); 2-hydroxyisobutanoyl-CoA mutase (EC 5.4.99.64): (R)-methylmalonyl-CoA = succinyl-CoA
   note: natural substrates
   ids: KEGG R00833; MetaCyc METHYLMALONYL-COA-MUT-RXN; SABIO-RK 10453,1174; BRENDA BR249,BS380077,BS390473
- malate synthase (EC 2.3.3.9) [Homo sapiens CLYBL; Mus musculus Clybl; Saccharomyces cerevisiae S288C MLS1, DAL7; Escherichia coli K-12 aceB, glcB; Arabidopsis thaliana MLS]; isocitrate lyase (EC 4.1.3.1) [Saccharomyces cerevisiae S288C ICL1; Escherichia coli K-12 aceA; Arabidopsis thaliana ICL]: acetyl-CoA + glyoxylate + H2O = (S)-malate + CoA
   note: natural substrates
   ids: KEGG R00472; MetaCyc MALSYN-RXN; SABIO-RK 152; BRENDA BR47548,BS381320
- crotonyl-CoA carboxylase/reductase (EC 1.3.1.85): (2S)-ethylmalonyl-CoA + NADP+ = (E)-but-2-enoyl-CoA + CO2 + NADPH + H+
   note: crotonyl-CoA carboxylase/reductase; natural substrates
   ids: KEGG R09291; MetaCyc RXN-8957; BRENDA BR49400
- methylmalonyl-CoA epimerase (EC 5.1.99.1) [Homo sapiens MCEE; Mus musculus Mcee]: (2S)-ethylmalonyl-CoA = (2R)-ethylmalonyl-CoA
   note: natural substrates
   ids: MetaCyc RXN-16391; BRENDA BS399158
- malyl-CoA lyase (EC 4.1.3.24): (2R,3S)-2-methylmalyl-CoA = propanoyl-CoA + glyoxylate
   note: natural substrates
   ids: KEGG R00934; MetaCyc RXN-8961; SABIO-RK 1252; BRENDA BR50832
- 2-methylfumaryl-CoA hydratase (EC 4.2.1.148); 3-methylfumaryl-CoA hydratase (EC 4.2.1.153): (2R,3S)-2-methylmalyl-CoA = 2-methylfumaryl-CoA + H2O
   note: natural substrates
   ids: KEGG R05076; MetaCyc RXN-8960; BRENDA BR51001
-  (EC 1.1.1); glucuronate reductase (EC 1.1.1.19) [Homo sapiens AKR1A1; Mus musculus Akr1a1]; alcohol dehydrogenase (NADP+) (EC 1.1.1.2) [Homo sapiens AKR1A1, AKR7A3; Mus musculus Akr1a1; Saccharomyces cerevisiae S288C ADH6, ADH7, YPR1; Escherichia coli K-12 ahr, dkgA, dkgB, gpr, yahK, yeaE, yqhD]; glyoxylate reductase (EC 1.1.1.26) [Saccharomyces cerevisiae S288C GOR1]; 4-hydroxybutyrate dehydrogenase (EC 1.1.1.61) [Escherichia coli K-12 yihU]; glyoxylate reductase (NADP+) (EC 1.1.1.79) [Homo sapiens GRHPR; Mus musculus Grhpr; Saccharomyces cerevisiae S288C GOR1; Escherichia coli K-12 ghrA, ghrB; Arabidopsis thaliana GLYR1, GLYR2, HPR2, HPR3]; succinate semialdehyde reductase (NADPH) (EC 1.1.1.B47);  (EC 1.1.1.co): 4-hydroxybutanoate + NADP+ = succinate semialdehyde + NADPH + H+
   note: natural substrates
   ids: KEGG R09281; MetaCyc RXN-11002; SABIO-RK 10705; BRENDA BR51069
- 4-hydroxybutyrate-CoA ligase (ADP-forming) (EC 6.2.1.56): ATP + 4-hydroxybutanoate + CoA = ADP + phosphate + 4-hydroxybutanoyl-CoA
   note: natural substrates
   ids: MetaCyc RXN-18387; BRENDA BR52705
- crotonyl-CoA carboxylase/reductase (EC 1.3.1.85): acryloyl-CoA + CO2 + NADPH + H+ = methylmalonyl-CoA + NADP+
   note: natural substrates
   ids: MetaCyc RXN-18384; BRENDA BS414243
- acyl-CoA oxidase (EC 1.3.3.6) [Homo sapiens ACOX1, ACOX2, ACOX3; Mus musculus Acox1, Acox2, Acox3; Saccharomyces cerevisiae S288C POX1; Arabidopsis thaliana ACX1.2, ACX3.2, ACX1, ACX2, ACX3, ACX4, At3g06690]: Propanoyl-CoA + Oxygen <=> Propenoyl-CoA + Hydrogen peroxide
   note: natural substrates
   ids: MetaCyc RXN-15977
-  (EC 1.3.3.M3): (2S)-methylsuccinyl-CoA + dioxygen = 2-methylfumaryl-CoA + hydrogen peroxide
   note: natural substrates
   ids: MetaCyc RXN-18381
- ethylmalonyl-CoA mutase (EC 5.4.99.63): (2R)-ethylmalonyl-CoA = (2S)-methylsuccinyl-CoA
   note: (2R)-ethylmalonyl-CoA mutase; natural substrates
   ids: KEGG R09292; MetaCyc RXN-8958; BRENDA BR49022
- malonyl-CoA reductase (malonate semialdehyde-forming) (EC 1.2.1.75); succinate-semialdehyde dehydrogenase (acylating) (EC 1.2.1.76): succinate semialdehyde + CoA + NADP+ = succinyl-CoA + NADPH + H+
   note: natural substrates
   ids: KEGG R09280; MetaCyc RXN-8891; BRENDA BR49114
- 4-hydroxybutanoyl-CoA dehydratase (EC 4.2.1.120): 4-hydroxybutanoyl-CoA = (E)-but-2-enoyl-CoA + H2O
   note: natural substrates
   ids: MetaCyc RXN-8890; BRENDA BR49128
Gene names in square brackets are Swiss-Prot proteins with that EC number.